Mllt3 (MGI:MGI:1917372)
Organism: Mus musculus
Type: Gene Ontology causal activity model

Annotated activities:
- Mllt3 acts causally upstream of or within negative regulation of canonical Wnt signaling pathway [sequence orthology: GO_REF:0000008]
- Mllt3 acts causally upstream of or within anterior/posterior pattern specification (occurs in axial skeleton) [mutant phenotype: PMID 12242306]
- Mllt3 acts causally upstream of or within segment specification [mutant phenotype: PMID 12242306]
- Mllt3 acts causally upstream of or within positive regulation of Wnt signaling pathway, planar cell polarity pathway [sequence orthology: GO_REF:0000008]
- Mllt3 has protein binding; input Ankrd6 [physical interaction: PMID 19591803]
- Mllt3 has protein binding; input Bcor [physical interaction: PMID 12776190]